Organism: Cannabis sativa
Category: Metabolite Pathway / Metabolic

Compounds and other labels in the diagram
FAD; Geranyl-PP; Hexanoyl-CoA; Malonyl-CoA; Tetrahydrocannabinol

Pathway: Cannabidiol and delta9-THC Biosynthesis (SMP0123084, PW124429)